POMC: pathway-derived functional interactions
Reactome functional interaction network. Organism: Homo sapiens.

- POMC acts on [activation] CREB1, CYP11B1, CYP17A1, HSD17B3, HSD3B1, HSD3B2, SRD5A1, SRD5A2, SRD5A3.
- POMC acts on and is acted on by [catalysis, same complex, shared input] GNA11, GNA14, GNA15, GNAQ, GNB1, GNG2.
- POMC is acted on by [catalysis, same complex, shared input] GNAS.
- POMC is acted on by [catalysis, shared input] ADORA2B.
- POMC is acted on by [catalysis] PCSK1.
- POMC is acted on by [expression control] USF1.
- POMC is functionally linked, without direction, to [same complex, shared input] GNAI1, GNAI2, GNAI3, GNAT3, MC1R, MC2R, MC3R, MC4R, MC5R, OPRD1, OPRK1, OPRM1.
- POMC is functionally linked, without direction, to [same reaction] CGA, LHB.
- POMC is functionally linked, without direction, to [shared input] AGRP, SDC3.
- POMC is inhibited by (-) [inhibition] GPSM1, GPSM3.